MNXR168947: reaction in the MetaNetX namespace

Reaction: 2 Fe(II)-[cytochrome b5] + 4alpha-hydroxyformyl-4beta-methyl-5alpha-cholest-8-en-3beta-ol + O2 = 2 Fe(III)-[cytochrome b5] + 4alpha-carboxy-4beta-methyl-5alpha-cholest-8-en-3beta-ol + H2O
Not balanced or not checked.

The same reaction in each source database:
- Rhea 46824: 4alpha-hydroxyformyl-4beta-methyl-5alpha-cholest-8-en-3beta-ol + 2 Fe(II)-[cytochrome b5] + O2 + H(+) = 4alpha-carboxy-4beta-methyl-5alpha-cholest-8-en-3beta-ol + 2 Fe(III)-[cytochrome b5] + H2O
